EC 1.14.13.211: rifampicin monooxygenase

Other names: RIF-O
Class: Oxidoreductases (EC 1.-.-.-) > Acting on paired donors, with incorporation or reduction of molecular oxygen. The oxygen incorporated need not be derived from O2 (EC 1.14.-.-) > With NADH or NADPH as one donor, and incorporation of one atom of oxygen (EC 1.14.13.-)
Reaction catalysed:
- rifampicin + NADPH + O2 = rifampicin para-naphthoquinone carboxamide + NADP(+) + H2O + H(+)
- rifampicin + NADH + O2 = rifampicin para-naphthoquinone carboxamide + NAD(+) + H2O + H(+)
Rhea reactions: rifampicin + NADPH + O2 = rifampicin para-naphthoquinone carboxamide + NADP(+) + H2O + H(+) (RHEA:58696); rifampicin + NADH + O2 = rifampicin para-naphthoquinone carboxamide + NAD(+) + H2O + H(+) (RHEA:58712)
Comments:
- The enzyme has been found in a variety of environmental bacteria, notably Rhodococcus, Nocardia, and Streptomyces.
- It hydroxylates C-2 of rifampicin leading to the linearization of the molecule.
Cofactors recorded on its proteins: FAD (3)

Swiss-Prot proteins (3 in 3 organisms):
- Nocardia farcinica (strain IFM 10152): rox (Q5YTV5)
- Rhodococcus hoagii (Prescottella equi): iri (P95598)
- Streptomyces venezuelae (strain ATCC 10712 / CBS 650.69 / DSM 40230 / JCM 4526 / NBRC 13096 / PD 04745): rox (F2R776)
